Reaction: 3 malonyl-CoA (MNXM1106093) + 2 (S)-methylmalonyl-CoA (MNXM1107904) + 10 H(+) (MNXM1) + 5 NADPH (MNXM738702) + a long-chain acyl-[(phenol)carboxyphthiodiolenone synthase] (MNXM743916) = 5 CO2 (MNXM13) + a carboxyphthiodiolenone-[(phenol)carboxyphthiodiolenone synthase] (MNXM166779) + 5 NADP(+) (MNXM5) + 5 CoA (MNXM727276) + 2 H2O (WATER)
Mass and charge balanced.
Compounds:
- malonyl-CoA (MNXM1106093; chebi:57384), C24H33N7O19P3S, charge -5, SMILES CC(C)(COP(=O)([O-])OP(=O)([O-])OC[C@H]1O[C@@H](N2C=NC3=C2N=CN=C3N)[C@H](O)[C@@H]1OP(=O)([O-])[O-])[C@@H](O)C(=O)NCCC(=O)NCCSC(=O)CC(=O)[O-]
- (S)-methylmalonyl-CoA (MNXM1107904; chebi:57327), C25H35N7O19P3S, charge -5, SMILES C[C@@H](C(=O)[O-])C(=O)SCCNC(=O)CCNC(=O)[C@H](O)C(C)(C)COP(=O)([O-])OP(=O)([O-])OC[C@H]1O[C@@H](N2C=NC3=C2N=CN=C3N)[C@H](O)[C@@H]1OP(=O)([O-])[O-]
- H(+) (MNXM1; mnx:PROTON), H, charge 1, SMILES [H+]
- NADPH (MNXM738702; chebi:57783), C21H26N7O17P3, charge -4, SMILES NC(=O)C1=CN([C@@H]2O[C@H](COP(=O)([O-])OP(=O)([O-])OC[C@H]3O[C@@H](N4C=NC5=C4N=CN=C5N)[C@H](OP(=O)([O-])[O-])[C@@H]3O)[C@@H](O)[C@H]2O)C=CC1
- a long-chain acyl-[(phenol)carboxyphthiodiolenone synthase] (MNXM743916; metacycM:Long-Chain-acyl-PpsAE), C27H48N3O9PS*3, charge -1, SMILES [*]CCCCCCCCCCCCC(=O)SCCNC(=O)CCNC(=O)[C@H](O)C(C)(C)COP(=O)([O-])OC[C@H](N[*])C([*])=O
- CO2 (MNXM13; chebi:16526), CO2, charge 0, SMILES O=C=O
- a carboxyphthiodiolenone-[(phenol)carboxyphthiodiolenone synthase] (MNXM166779; metacycM:Carboxyphthiodiolenone-PpsAE), C39H68N3O12PS*3, charge -1, SMILES [*]CCCCCCCCCCCC[C@@H](O)C[C@H](O)CCC/C=C(\C)C(=O)C(C)C(=O)SCCNC(=O)CCNC(=O)[C@H](O)C(C)(C)COP(=O)([O-])OC[C@H](N[*])C([*])=O
- NADP(+) (MNXM5; chebi:58349), C21H25N7O17P3, charge -3, SMILES NC(=O)C1=CC=C[N+]([C@@H]2O[C@H](COP(=O)([O-])OP(=O)([O-])OC[C@H]3O[C@@H](N4C=NC5=C4N=CN=C5N)[C@H](OP(=O)([O-])[O-])[C@@H]3O)[C@@H](O)[C@H]2O)=C1
- CoA (MNXM727276; chebi:57287), C21H32N7O16P3S, charge -4, SMILES CC(C)(COP(=O)([O-])OP(=O)([O-])OC[C@H]1O[C@@H](N2C=NC3=C2N=CN=C3N)[C@H](O)[C@@H]1OP(=O)([O-])[O-])[C@@H](O)C(=O)NCCC(=O)NCCS
- H2O (WATER; mnx:WATER), H2O, charge 0, SMILES [H]O[H]

The same reaction in each source database:
- MetaCyc: a long-chain acyl-[(phenol)carboxyphthiodiolenone synthase] + 3 malonyl-CoA + 2 (S)-methylmalonyl-CoA + 5 NADPH + 10 H+ => a carboxyphthiodiolenone-[(phenol)carboxyphthiodiolenone synthase] + 5 NADP+ + 2 H2O + 5 CO2 + 5 coenzyme A

Names: (phenol)carboxyphthiodiolenone synthase
EC numbers: 2.3.1.292 ((phenol)carboxyphthiodiolenone synthase)
Source identifiers: MetaCyc RXN-17272
MetaNetX MNXR120801
